PPP5C (Homo sapiens): relations recorded in PhosphoSitePlus

PPP5C has its phosphorylation controlled by CSNK1D [PMID 29141220].